Possible Homo sapiens genes, matched automatically to the figure's text: IL17RC, IL17RA, IL17A, JAK1, TRAF6, TRAF3, GSK3B

Caption: Signal pathways of IL-17. The IL-17R complex is composed of two IL-17RA and one IL-17RC; both subunits encode SEFIR domains. After activation, the intracellular IL-17 signaling includes ACT1-dependent and -independent downstream pathways. Left: the ACT1-dependent pathway: IL-17RA engages its SEFIR domain to recruit the adaptor protein ACT1. ACT1 contains a TRAF6-binding motif and can bind TRAF6, TRAF3 and TAK1, which subsequently leads to activation of the canonical NF-κB pathway. ACT1 is also required for the activation of MAPK p38, and this pathway leads to the stabilization of mRNAs, particularly those encoding chemokines and cytokines. Right: the ACT1-independent pathway involves JAK1 and PI3K, followed by subsequent inactivation of GSK-3β. Both ACT1-dependent and -independent pathways contribute to the activation of transcription factors C/EBP-β and C/EBP-δ. ACT1, nuclear factor-κB activator 1; C/EBP, CCAAT/enhancer-binding protein; GSK-3β, glycogen synthase kinase-3β JAK1, Janus kinase 1; MAPK, mitogen-activated protein kinase; NF-κB, nuclear factor-κB; PI3K, phosphatidylinositol 3-kinase; SEFIR, SEF/IL-17R; TAK1, TGF-β-activated kinase 1; TRAF6, tumor-necrosis factor receptor-associated factor 6.
Paper: Interleukin-17 and its expanding biological functions. Sheng Xu, et al. Cell Mol Immunol. 2010 May;7(3):164-174. PMC4002915, F2
Pathway figure: Signal pathways of IL-17
